Caption: Top panel: the bi-directionally transcribed locus is intact. To run the control cycle, both sense and antisense transcripts are produced (1). Since the transcripts become fully processed, they can both persist as mRNAs (2a) or form RNA hybrids and feed into the RNAi pathway (2b). The resulting endo-siRNAs combine with Argonautes (most probably a non-slicing isoform such as Ago4) (3). According to the availability of target sequence, here the full-length sense and antisense transcripts, RISCs are formed (4). The spare Argonaute–endo-siRNA complexes (pre-RISC) will find the target sequence at the transcribed locus and induce transcriptional silencing (5). Bottom panel: the control cycle with a mutated sense transcript (μντ). The initial steps are identical with the top panel (1, 2 and 3); however, the mutation causes reduced levels of the full-length sense transcript (4). This could be the result of reduced transcription or transcript instability for example. As a consequence, pre-RISCs against the mutated transcript will reach the site of transcription and induce the silencing of the sense RNA (5) [].
Paper: The functions of natural antisense transcripts. Megan Wight, et al. Essays Biochem. ;54:91-101. PMC4284957, F3
Pathway figure: The functions of natural antisense transcripts
